Regulon: VIBHAR_07005 regulon
Species: Vibrio harveyi ATCC BAA-1116
Database: RegPrecise 3
Biological process: Multidrug resistance; Multidrug efflux
Regulator family: GntR/Others
Regulator locus tag: VIBHAR_07005
Regulog: VIBHAR_07005 - Vibrionales
Regulator type: Transcription factor
Size: 3 genes in 1 operons
Method: comparative genomics reconstruction; positions are relative to the first gene's start codon

Regulated operons:
- VIBHAR_07005-XAC1547-XAC1546. Site: TGGTGTTATACATATATATAACACCA at 82 (score 6.8). Genes: VIBHAR_07005: Transcriptional regulator, GntR family; XAC1547 (VIBHAR_07006): ABC transporter, ATP-binding protein; XAC1546 (VIBHAR_07007): ABC transporter, permease protein.
